Ligand: matrix metalloproteinase 7 (MMP7)
Organism: Homo sapiens

Receptors in cell-cell communication lists:
- xxx: listed by Kirouac 2010